Compound: S-(2-Hydroxyethyl)-N-acetyl-L-cysteine
KEGG compound C14876

Properties:
Formula: C7H13NO4S
Exact mass: 207.0565
Mol weight: 207.25

Reactions:
S-(2-Hydroxyethyl)glutathione <=> S-(2-Hydroxyethyl)-N-acetyl-L-cysteine (R07118)

Pathways:
Metabolism of xenobiotics by cytochrome P450 (map00980)

Cross-references:
CAS: 15060-26-1
PubChem: 17395874
NIKKAJI: J410.590G
